MNXR200205: Delta(4)-3-oxosteroid 5beta-reductase

Reaction: 5beta-pregnan-17alpha-3,20-dione-17-ol + NADP(+) = H(+) + 17alpha-hydroxyprogesterone + NADPH
Mass and charge balanced.
Compounds:
- 5beta-pregnan-17alpha-3,20-dione-17-ol (MNXM1559967; metacycM:CPD-26227), C21H32O3, charge 0, SMILES CC(=O)[C@@]1(O)CC[C@H]2[C@@H]3CC[C@@H]4CC(=O)CC[C@]4(C)[C@H]3CC[C@@]21C
- NADP(+) (MNXM5; chebi:58349), C21H25N7O17P3, charge -3, SMILES NC(=O)C1=CC=C[N+]([C@@H]2O[C@H](COP(=O)([O-])OP(=O)([O-])OC[C@H]3O[C@@H](N4C=NC5=C4N=CN=C5N)[C@H](OP(=O)([O-])[O-])[C@@H]3O)[C@@H](O)[C@H]2O)=C1
- H(+) (MNXM1; mnx:PROTON), H, charge 1, SMILES [H+]
- 17alpha-hydroxyprogesterone (MNXM730450; chebi:17252), C21H30O3, charge 0, SMILES CC(=O)[C@@]1(O)CC[C@H]2[C@@H]3CCC4=CC(=O)CC[C@]4(C)[C@H]3CC[C@@]21C
- NADPH (MNXM738702; chebi:57783), C21H26N7O17P3, charge -4, SMILES NC(=O)C1=CN([C@@H]2O[C@H](COP(=O)([O-])OP(=O)([O-])OC[C@H]3O[C@@H](N4C=NC5=C4N=CN=C5N)[C@H](OP(=O)([O-])[O-])[C@@H]3O)[C@@H](O)[C@H]2O)C=CC1
EC numbers: 1.3.1.3 (Delta(4)-3-oxosteroid 5beta-reductase)

The same reaction in each source database:
- MetaCyc RXN-23674: 5beta-pregnan-17alpha-3,20-dione-17-ol + NADP+ <= 17-alpha-hydroxyprogesterone + NADPH + H+
